Drug: Gepotidacin mesylate (USAN)
KEGG drug D10879
Also called: Gepotidacin mesilate hydrate (JAN); Blujepa (TN)

## Properties
  Formula: C24H28N6O3. CH4SO3. 2H2O
  Exact mass: 580.2315
  Mol weight: 580.66

## Efficacy
  Antibacterial

## Diseases
  Uncomplicated urinary tract infection

## Targets
  DNA gyrase
  topoisomerase IV

## Metabolism
  Enzyme: CYP3A4

## Class
  Metabolizing enzyme substrate
  DG01633  CYP3A/CYP3A4 substrate
  DG02913  CYP3A4 substrate

## Classification
  Anatomical Therapeutic Chemical (ATC) classification > J ANTIINFECTIVES FOR SYSTEMIC USE > J01 ANTIBACTERIALS FOR SYSTEMIC USE > J01X OTHER ANTIBACTERIALS > J01XX Other antibacterials > J01XX13 Gepotidacin
  Drug groups > Metabolizing enzyme substrate > DG01633  CYP3A/CYP3A4 substrate > DG02913  CYP3A4 substrate > DG01998  Gepotidacin
  Antimicrobials > Antibacterials > Nucleic acid synthesis inhibitor > DNA replication inhibitor
  New drug approvals in the USA [br08319.html] > New molecular entities and new therapeutic biological products
  New drug approvals in the USA, Europe and Japan [br08328.html] > Approval dates by FDA, EMA and PMDA
  Drug metabolizing enzymes and transporters [br08309.html] > Drug metabolizing enzymes

## Comment
  Triazaacenaphthylene
  ATC code: J01XX13
  Chemical structure group: DG01998
  Product (DG01998): D10879<US>

## Cross-references
  CAS: 1624306-20-2
  PubChem: 328082971
